References for The Chloroplast Outer Envelope Porin 40 (OEP40) Family (TC 1.B.96)
============================================================

Harsman, A., A. Schock, B. Hemmis, V. Wahl, I. Jeshen, P. Bartsch, A. Schlereth, H. Pertl-Obermeyer, T.A. Goetze, J. Soll, K. Philippar, and R. Wagner. (2016). OEP40, a Regulated Glucose-permeable β-Barrel Solute Channel in the Chloroplast Outer Envelope Membrane. J. Biol. Chem. 291: 17848-17860.
Roumia, A.F., M.C. Theodoropoulou, K.D. Tsirigos, H. Nielsen, and P.G. Bagos. (2020). Landscape of Eukaryotic Transmembrane Beta Barrel Proteins. J Proteome Res 19: 1209-1221.